PIV5-V inhibition of STAT1 via DDB1/CUL4A (Human-Paramyxovirus)
GO-CAM causal activity model. Organism: Homo sapiens, Simian virus 5 (strain W3).

Activities:
1. ubiquitin-like ligase-substrate adaptor activity, enabled by P/V [direct assay: PMID 16051811]
   input: STAT1 [PMID 16051811]; DDB1 [PMID 12388698]; STAT2 [PMID 16227264]
   part of: symbiont-mediated suppression of host JAK-STAT cascade via inhibition of STAT2 activity [PMID 16051811]
   directly positively regulates (+) step 2 (DDB1 cullin family protein binding) [direct assay: PMID 16051811]

2. cullin family protein binding, enabled by DDB1 [direct assay: PMID 10585395]
   input: CUL4A [PMID 10585395]
   part of: positive regulation of protein catabolic process [PMID 14739464]
   directly positively regulates (+) step 3 (CUL4A ubiquitin protein ligase binding) [direct assay: PMID 10585395]

3. ubiquitin protein ligase binding, enabled by CUL4A [direct assay: PMID 20870715]
   input: RBX1 [PMID 20870715]
   part of: positive regulation of protein catabolic process [PMID 20870715]
   directly positively regulates (+) step 4 (RBX1 ubiquitin protein ligase activity) [direct assay: PMID 20870715]

4. ubiquitin protein ligase activity, enabled by RBX1 [direct assay: PMID 16482215]
   input: STAT1 [PMID 16227264]
   part of: positive regulation of protein catabolic process [PMID 16482215]
   directly negatively regulates (-) step 5 (STAT1 DNA-binding transcription factor activity, RNA polymerase II-specific)

5. DNA-binding transcription factor activity, RNA polymerase II-specific, enabled by STAT1 [direct assay: PMID 21268089]
   occurs in: nucleus [PMID 18035482]
   part of: type I interferon-mediated signaling pathway [PMID 23386060]

Gene products: CUL4A, DDB1, P/V, RBX1, STAT1, STAT2